Mapk14: innate immunity interactions
Curated in InnateDB. Organism: Mus musculus.

- Complex of 3 interactors (physical interaction). coimmunoprecipitation, skeletal muscle myoblast, myoblast cell line, PMID 17074887
- Complex of 3 interactors (transcriptional regulation; Mapk14 dna). chromatin immunoprecipitation assay, pulmonary artery, PMID 19592461
- Complex of 4 interactors (physical association). anti bait coimmunoprecipitation, myenteric plexus, PMID 23994200
- Complex of 5 interactors (physical association). anti bait coimmunoprecipitation, myenteric plexus, PMID 23994200
- MAPKAPK2 physically interacts with Mapk14 (physical interaction). surface plasmon resonance, PMID 15362850; molecular sieving, PMID 17395714
- Mapk14 interacts with Nbr1 (physical association). anti tag coimmunoprecipitation, fibroblast, kidney, PMID 20616007; affinity chromatography technology, PMID 20616007
- Mapk14 interacts with Slc9a1 (physical association). anti bait coimmunoprecipitation, pro-B cell, lymphoid cell line, PMID 11604491
- Mapk14 interacts with Tab1 (physical association). coimmunoprecipitation, dendritic cell, spleen, PMID 19224920
- Mapk14 physically interacts with Tab1 (physical interaction). coimmunoprecipitation, heart, PMID 12829618
- PRKCZ interacts with Mapk14 (physical association). pull down, PMID 15665819; anti bait coimmunoprecipitation, PMID 15665819
- Phosphorylation of Mapk14 by Mapk14 (phosphorylation; Mapk14 as enzyme, Mapk14 as enzyme target). in-gel kinase assay, PMID 12058054
- Phosphorylation of Mapk14 by DUSP26 (dephosphorylation reaction; DUSP26 as enzyme, Mapk14 as enzyme target). phosphatase assay, embryonic kidney cell line, PMID 15796912
- Phosphorylation of KRT6B by Mapk14 (phosphorylation; Mapk14 as enzyme, KRT6B as enzyme target). in-gel kinase assay, PMID 12058054
- Phosphorylation of KRT5 by Mapk14 (phosphorylation; Mapk14 as enzyme, KRT5 as enzyme target). in-gel kinase assay, PMID 12058054
- Phosphorylation of KRT8 by Mapk14 (phosphorylation; Mapk14 as enzyme, KRT8 as enzyme target). in-gel kinase assay, epithelial cell, colonic adenocarcinoma cell line, PMID 12058054